MNXR146703: UDP-glucuronosyltransferase 1-10 precursor, microsomal

Reaction: UDP (MNXM1102128) + 17beta-estradiol 3-O-(beta-D-glucuronate) (MNXM1363992) + H(+) (MNXM1) = UDP-alpha-D-glucuronate (MNXM1104890) + 17beta-estradiol (MNXM733896)
Mass and charge balanced.
Compounds:
- UDP (MNXM1102128; chebi:58223), C9H11N2O12P2, charge -3, SMILES O=C1C=CN([C@@H]2O[C@H](COP(=O)([O-])OP(=O)([O-])[O-])[C@@H](O)[C@H]2O)C(=O)N1
- 17beta-estradiol 3-O-(beta-D-glucuronate) (MNXM1363992; chebi:136641), C24H31O8, charge -1, SMILES C[C@]12CC[C@@H]3C4=C(C=C(O[C@@H]5O[C@H](C(=O)[O-])[C@@H](O)[C@H](O)[C@H]5O)C=C4)CC[C@H]3[C@@H]1CC[C@@H]2O
- H(+) (MNXM1; mnx:PROTON), H, charge 1, SMILES [H+]
- UDP-alpha-D-glucuronate (MNXM1104890; chebi:58052), C15H19N2O18P2, charge -3, SMILES O=C1C=CN([C@@H]2O[C@H](COP(=O)([O-])OP(=O)([O-])O[C@H]3O[C@H](C(=O)[O-])[C@@H](O)[C@H](O)[C@H]3O)[C@@H](O)[C@H]2O)C(=O)N1
- 17beta-estradiol (MNXM733896; chebi:16469), C18H24O2, charge 0, SMILES C[C@]12CC[C@@H]3C4=CC=C(O)C=C4CC[C@H]3[C@@H]1CC[C@@H]2O
EC numbers: 2.4.1.17 (glucuronosyltransferase)

The same reaction in each source database:
- BiGG UGT1A6r (UDP-glucuronosyltransferase 1-10 precursor, microsomal): 17beta-estradiol 3-glucosiduronic acid + UDP C9H11N2O12P2 = Estradiol c + UDP-D-glucuronate
- KEGG R03091 (UDPglucuronate beta-D-glucuronosyltransferase(acceptor-unspecific)): Estradiol-17beta + UDP-glucuronate <=> Estradiol-17beta 3-glucuronide + UDP
- Rhea 52460: 17beta-estradiol + UDP-alpha-D-glucuronate = 17beta-estradiol 3-O-(beta-D-glucuronate) + UDP + H(+)
- SABIO-RK 2931: UDPglucuronate + Estradiol-17beta = UDP + Estradiol-17beta 3-glucuronide
- ModelSEED rxn02217 (UDPglucuronate beta-D-glucuronosyltransferase(acceptor-unspecific); R03091): UDPglucuronate + Estradiol = UDP + Estradiol-17beta 3-glucuronide
- VMH UGT1A6r: estradiol + UDP-D-glucuronate => 17beta-estradiol 3-glucosiduronic acid + UDP
